An enzyme

## Reaction
- Release of an N-terminal dipeptide from a peptide comprising four or more residues, with broad specificity. Also acts on dipeptidyl 2-naphthylamides.

This enzyme is dipeptidyl-peptidase III.
EC 3.4.14.4
Class: Hydrolases > Acting on peptide bonds (peptidases) > Dipeptidyl-peptidases and tripeptidyl-peptidases
Also called: dipeptidyl aminopeptidase III; dipeptidyl arylamidase III; enkephalinase B; red cell angiotensinase

## Comment
- A cytosolic peptidase that is active at neutral pH. It has broad activity on peptides, although it is highly selective for Arg-Arg-2-naphthylamide, at pH 9.2. Active in the hydrolysis of enkephalins. A metallopeptidase, the type example of peptidase family M49.

## Orthologs
- dipeptidyl-peptidase III (DPP3, K01277): human DPP3; budding yeast YOL057W

## History
- EC 3.4.14.4 created 1981, modified 2001

## References
- McDonald JK. Dipeptidyl-peptidase III. In: Barrett AJ, Rawlings ND, Woessner JF (eds). Handbook of Proteolytic Enzymes. London: Handbook of Proteolytic Enzymes; 1998. p. 536-538.
- Fukasawa K et al. The HELLGH motif of rat liver dipeptidyl peptidase III is involved in zinc coordination and the catalytic activity of the enzyme. Biochemistry 38:8299-303 (1999) PMID:10387075
